SEMA3B (Homo sapiens): relations recorded in Comparative Toxicogenomics Database
Gene-to-gene relations here were derived automatically, often by joining two papers through a shared chemical. They need not mean that one gene acts on the other.

SEMA3B has its expression controlled by EGF [PMID 24758408]; ESR1 [PMID 19059307]; INS [PMID 28628672]; NOG [PMID 27188386]; TGFB1 [PMID 30165855].
SEMA3B is affected by 17beta-estradiol [PMID 19619570, 20660070, 24758408, 25321415, 30165855, 31614463 and 2 more]; 2,3,7,8-tetrachlorodibenzodioxine [PMID 19619570, 33956508]; 2,4,6-tribromophenol [PMID 31675489]; 3-isobutyl-1-methyl-7H-xanthine [PMID 28628672]; 4,4'-sulfonyldiphenol [PMID 28628672]; Bisphenol B [PMID 32387340]; Indeno[1,2,3-cd]pyrene [PMID 32251684]; Resveratrol [PMID 25888808]; Selenium [PMID 19244175]; all-trans-retinoic acid [PMID 17452250]; belinostat [PMID 27188386]; benzo[a]pyrene [PMID 27901495, 32717239]; beta-naphthoflavone [PMID 32858204]; bis(2-chloroethyl) sulfide [PMID 25102026]; bisphenol A [PMID 31601247, 32387340]; bisphenol F [PMID 31601247]; cadmium dichloride [PMID 18974090, 26472689]; calcitriol [PMID 12040012, 16002434, 21933904, 26485663]; cannabinoid [PMID 17205118]; cisplatin [PMID 27392435]; cocaine [PMID 15691709, 17205118]; copper(II) sulfate [PMID 19549813]; cyclosporin A [PMID 20106945, 25562108, 27989131]; dexamethasone [PMID 28628672]; diazinon [PMID 22964155].
SEMA3B is affected by dorsomorphin [PMID 27188386]; entinostat [PMID 26272509, 27188386]; fulvestrant [PMID 31601247]; hydrogen peroxide [PMID 20044591]; indometacin [PMID 28628672]; iron dichloride [PMID 35984750]; ketoconazole [PMID 12040012]; lead(0) [PMID 28903495]; methotrexate [PMID 21678067]; mifepristone [PMID 21933904]; nickel atom [PMID 25583101]; ozone [PMID 23033980, 35430440]; paracetamol [PMID 22230336]; phencyclidine [PMID 17205118]; picene [PMID 32251684]; progesterone [PMID 20660070, 21933904]; raloxifene hydrochloride [PMID 16202921, 19059307]; rotenone [PMID 29955902]; silicon dioxide [PMID 25895662]; sodium arsenite [PMID 29301061, 34032870, 37682722]; sulforaphane [PMID 31838189]; tamoxifen [PMID 19059307]; telmisartan [PMID 21933904]; valproic acid [PMID 29154799]; vorinostat [PMID 27188386].